MNXR195527: 4-oxoglutaramate generation (non-enzymatic)

Reaction: 2 NADH (MNXM10) + formate (MNXM39) + 4-oxoglutaramate (MNXM4374) + NH4(+) (MNXM729302) = 3-(4-oxo-4,5-dihydro-1H-imidazol-5-yl)propanoic acid (MNXM1372141) + 2 NAD(+) (MNXM8) + 3 H2O (WATER)
Not balanced or not checked.
Compounds:
- NADH (MNXM10; chebi:57945), C21H27N7O14P2, charge -2, SMILES NC(=O)C1=CN([C@@H]2O[C@H](COP(=O)([O-])OP(=O)([O-])OC[C@H]3O[C@@H](N4C=NC5=C4N=CN=C5N)[C@H](O)[C@@H]3O)[C@@H](O)[C@H]2O)C=CC1
- formate (MNXM39; chebi:15740), CHO2, charge -1, SMILES [H]C(=O)[O-]
- 4-oxoglutaramate (MNXM4374; chebi:27467), C5H6NO4, charge -1, SMILES NC(=O)C(=O)CCC(=O)[O-]
- NH4(+) (MNXM729302; chebi:28938), H4N, charge 1, SMILES [H][N+]([H])([H])[H]
- 3-(4-oxo-4,5-dihydro-1H-imidazol-5-yl)propanoic acid (MNXM1372141; chebi:27384), C6H8N2O3, charge 0, SMILES O=C(O)CCC1NC=NC1=O
- NAD(+) (MNXM8; chebi:57540), C21H26N7O14P2, charge -1, SMILES NC(=O)C1=CC=C[N+]([C@@H]2O[C@H](COP(=O)([O-])OP(=O)([O-])OC[C@H]3O[C@@H](N4C=NC5=C4N=CN=C5N)[C@H](O)[C@@H]3O)[C@@H](O)[C@H]2O)=C1
- H2O (WATER; mnx:WATER), H2O, charge 0, SMILES [H]O[H]

The same reaction in each source database:
- ModelSEED rxn35320 (4-oxoglutaramate generation (non-enzymatic); R_OGMG): 3 H2O + 2 NAD + 4-Imidazolone-5-propanoate = 2 NADH + NH3 + Formate + 4-Oxoglutaramate
